Complex: DUOX2-DUOXA2 dual oxidase complex
Organism: Homo sapiens
Complex Portal accession: CPX-8182
Also called: DUOX2-DUOXA2 NADPH oxidase
Assembly: Heterotetramer

Calcium-dependent NADPH oxidase which catalyzes cross-membrane electron transfer resulting in the production of hydrogen peroxide (H2O2). Electrons are transferred from NADPH to FAD, to a heme molecule on the cytoplasmic side of the membrane, to Phe-1097 of DUOX2, and finally to the heme group on the extracellular side of the membrane where they react with oxygen. Required for the H2O2-dependent activity of thyroperoxidase (P07202) which catalyzes the three steps of thyroid hormone biosynthesis. May also have an antimicrobial role at mucosal surfases such as salivary glands in the trachea and play a role in wound response at the airway epithelium.

Properties: The complex appears to be a heterotetramer formed by a dimer of dimers,but may dissociate into an active dimer following a conformation change potentially induced by the binding of NADPH and/or FAD. The cytosolic DH domains (IPR000219) of DUOX2 are dynamically flexible and may be made rigid through dimerization or binding of calcium which enables effective electron transport from FAD to heme.

Gene Ontology: NADPH oxidase complex (GO:0043020); hydrogen peroxide biosynthetic process (GO:0050665); regulation of thyroid hormone generation (GO:2000609); NAD(P)H oxidase H2O2-forming activity (GO:0016174)

Components:
calcium(2+) (CHEBI:29108), 4 copies
heme (CHEBI:30413), 4 copies
FAD(3-) (CHEBI:57692), 2 copies
DUOXA2 (Dual oxidase maturation factor 2, UniProt Q1HG44), 2 copies
DUOX2 (Dual oxidase 2, UniProt Q9NRD8), 2 copies

Disease: A type of primary congenital hypothyroidism, a permanent thyroid hormone deficiency that is present from birth, which results from inborn errors of thyroid hormone synthesis. [ Orphanet : 95716 ]
EC: 1.6.3.1
Rhea reactions: RHEA:11260
Evidence: physical interaction evidence used in manual assertion (ECO:0000353); intact:EBI-25589940
References: PMID 25761904